NFG and proNGF binds to p75NTR
Signed pathway graph from Reactome. Organism: Homo sapiens.

mature NGF homodimer:p75NTR is a complex of NGFR, beta-NGF homodimer
pro-beta NGF:p75NTR:sortilin is a complex of pro-beta-NGF homodimer, p75NTR:sortilin complex

Genes (2): NGF, NGFR